preaustinoid A2 + 2-oxoglutarate + O2 = preaustinoid A3 + succinate + CO2 + H2O
Rhea reaction RHEA:65156

Left side:
- preaustinoid A2: CHEBI:156343; formula C26H34O7, charge 0; SMILES C=C1[C@@]2(C)C[C@H]3[C@]4(C)C=CC(=O)OC(C)(C)[C@H]4CC[C@]3(C)[C@]1(C(=O)OC)C(=O)[C@@](C)(O)C2=O
- 2-oxoglutarate [2-oxoglutarate(2−)]: CHEBI:16810; formula C5H4O5, charge -2; SMILES O=C([O-])CCC(=O)C(=O)[O-]
- O2 [dioxygen]: CHEBI:15379; formula O2, charge 0; SMILES O=O
Right side:
- preaustinoid A3: CHEBI:156346; formula C26H32O7, charge 0; SMILES C=C1[C@@]2(C)CC3=C(C)[C@]4(C=CC(=O)OC4(C)C)CC[C@]3(C)[C@]1(C(=O)OC)C(=O)[C@@](C)(O)C2=O
- succinate [succinate(2−)]: CHEBI:30031; formula C4H4O4, charge -2; SMILES O=C([O-])CCC(=O)[O-]
- CO2 [carbon dioxide]: CHEBI:16526; formula CO2, charge 0; SMILES O=C=O
- H2O [water]: CHEBI:15377; formula H2O, charge 0; SMILES O
Reaction SMILES (left to right): [H][C@@]12C[C@]3(C)C(=C)[C@@](C(=O)OC)(C(=O)[C@@](C)(O)C3=O)[C@@]1(C)CC[C@]1([H])C(C)(C)OC(=O)C=C[C@@]21C.O=C([O-])CCC(=O)C(=O)[O-].O=O>>C=C1[C@@]2(C)CC3=C(C)[C@]4(C=CC(=O)OC4(C)C)CC[C@]3(C)[C@]1(C(=O)OC)C(=O)[C@@](C)(O)C2=O.O=C([O-])CCC(=O)[O-].O=C=O.[H]O[H]
Status: approved, chemically balanced.

Enzymes curated in Swiss-Prot (3 proteins, 3 organisms):
- Aspergillus nidulans (strain FGSC A4 / ATCC 38163 / CBS 112.46 / NRRL 194 / M139) (Emericella nidulans): ausE, Multifunctional dioxygenase ausE (Q5AR34; physiological direction left-to-right; experimental; PMID:23865690)
- Aspergillus calidoustus: ausE, Multifunctional dioxygenase ausE (A0A0U5GHG9; physiological direction left-to-right; by similarity)
- Penicillium brasilianum: ausE, Multifunctional dioxygenase ausE (A0A0F7TZD6; physiological direction left-to-right; by similarity)

Literature: PMID:29317628, PMID:23865690
